Left side:
- (2E)-dodecenedioyl-CoA [trans-2-dodecenedioyl-CoA(5−)]: CHEBI:76340; formula C33H49N7O19P3S, charge -5; SMILES CC(C)(COP(=O)([O-])OP(=O)([O-])OC[C@H]1O[C@@H](n2cnc3c(N)ncnc32)[C@H](O)[C@@H]1OP(=O)([O-])[O-])[C@@H](O)C(=O)NCCC(=O)NCCSC(=O)/C=C/CCCCCCCCC(=O)[O-]
- H2O [water]: CHEBI:15377; formula H2O, charge 0; SMILES O
Right side:
- (3S)-hydroxydodecanedioyl-CoA [(S)-3-hydroxydodecanedioyl-CoA(5−)]: CHEBI:76342; formula C33H51N7O20P3S, charge -5; SMILES CC(C)(COP(=O)([O-])OP(=O)([O-])OC[C@H]1O[C@@H](n2cnc3c(N)ncnc32)[C@H](O)[C@@H]1OP(=O)([O-])[O-])[C@@H](O)C(=O)NCCC(=O)NCCSC(=O)C[C@@H](O)CCCCCCCCC(=O)[O-]
Reaction SMILES (left to right): CC(C)(COP(=O)([O-])OP(=O)([O-])OC[C@H]1O[C@@H](N2C=NC3=C2N=CN=C3N)[C@H](O)[C@@H]1OP(=O)([O-])[O-])[C@@H](O)C(=O)NCCC(=O)NCCSC(=O)/C=C/CCCCCCCCC(=O)[O-].[H]O[H]>>CC(C)(COP(=O)([O-])OP(=O)([O-])OC[C@H]1O[C@@H](N2C=NC3=C2N=CN=C3N)[C@H](O)[C@@H]1OP(=O)([O-])[O-])[C@@H](O)C(=O)NCCC(=O)NCCSC(=O)C[C@@H](O)CCCCCCCCC(=O)[O-]
Status: approved, chemically balanced.

Enzymes curated in Swiss-Prot (1 proteins, 1 organisms):
- Mus musculus (Mouse): Ehhadh, Peroxisomal bifunctional enzyme (Q9DBM2; physiological direction left-to-right; experimental; PMID:24075987)

Literature: PMID:24075987

These participants make up RHEA:39075: (2E)-dodecenedioyl-CoA + H2O = (3S)-hydroxydodecanedioyl-CoA
